EC 2.1.1.212, 2,7,4'-trihydroxyisoflavanone 4'-O-methyltransferase (SABIO-RK enzyme)
Other names: S-adenosyl-L-methionine:2,7,4'-trihydroxyisoflavanone 4'-O-methyltransferase; SAM:2,7,4'-trihydroxyisoflavanone 4'-O-methyltransferase; HI4'OMT; HMM1; MtIOMT5
Class: Transferases > Transferring one-carbon groups > Methyltransferases

Reactions measured:
- S-Adenosyl-L-methionine + 2,7,4'-Trihydroxyisoflavanone <-> S-Adenosyl-L-homocysteine + 2,7-Dihydroxy-4'-methoxyisoflavanone